cyanuric acid
Rattus norvegicus, Comparative Toxicogenomics Database, MeSH C004632

Cyanuric acid results in decreased expression of protein:
- Grin2a (PMID 34757177)
- Grm1 (PMID 36152796)

Cyanuric acid results in increased expression of protein:
- Alpl (PMID 36152796)

Interactions in context:
- [melamine co-treated with cyanuric acid] results in increased expression of ALB protein (PMID 22610612)
- [cyanuric acid co-treated with melamine] results in increased expression of CLU mRNA (PMID 21784140)
- [melamine co-treated with cyanuric acid] results in increased expression of CLU mRNA (PMID 23022069)
- [melamine co-treated with cyanuric acid] results in increased expression of CLU protein (PMID 22610612, 23022069)
- [cyanuric acid co-treated with melamine] results in increased expression of HAVCR1 mRNA (PMID 21784140)
- [melamine co-treated with cyanuric acid] results in increased expression of HAVCR1 mRNA (PMID 23022069)
- [melamine co-treated with cyanuric acid] results in increased expression of HAVCR1 protein (PMID 22610612, 23022069)
- [cyanuric acid co-treated with melamine] results in increased expression of LCN2 mRNA (PMID 21784140)
- [melamine co-treated with cyanuric acid] results in increased expression of LCN2 mRNA (PMID 23022069)
- [cyanuric acid co-treated with melamine] results in increased expression of SPP1 mRNA (PMID 21784140)
- [melamine co-treated with cyanuric acid] results in increased expression of SPP1 mRNA (PMID 23022069)
- [melamine co-treated with cyanuric acid] results in increased expression of SPP1 protein (PMID 22610612, 23022069)
- [cyanuric acid co-treated with melamine] results in increased expression of TIMP1 mRNA (PMID 21784140)
- [melamine co-treated with cyanuric acid] results in increased expression of TIMP1 mRNA (PMID 23022069)

Effects on cell and tissue processes:
- GRM1 protein inhibits the reaction [cyanuric acid affects learning], in Hippocampus (PMID 36152796)
- cyanuric acid inhibits the reaction [GRM1 protein results in increased positive regulation of synaptic plasticity], in Hippocampus (PMID 36152796)
- 5-(alpha-methyl-4-bromobenzylamino)phosphonomethyl-1,4-dihydroquinoxaline-2,3-dione inhibits the reaction [cyanuric acid affects synaptic signaling], in CA1 Region, Hippocampal (PMID 34757177)
- cyanuric acid affects synaptic signaling, in CA1 Region, Hippocampal (PMID 34757177)
